# Cdh1
Organism: Mus musculus
Protein name: Cadherin-1

Ligands in cell-cell communication lists:
1. Cdh1 (Cadherin-1): listed by CellChatDB v2, ConnectomeDB2025, NicheNet v1; CDH signalling; cell-cell contact; KEGG: mmu04514; inferred from the human pair; PMID 17392517
2. Ptprf (Receptor-type tyrosine-protein phosphatase F): listed by Baccin 2020, NicheNet v1; most lists have ligand and receptor the other way round; predicted; membrane ligand; curators' verdict: not expressed
3. Adam15 (Disintegrin and metalloproteinase domain-containing protein 15): listed by NicheNet v1; predicted
4. Adam9 (Disintegrin and metalloproteinase domain-containing protein 9): listed by NicheNet v1; predicted
5. Ccl5 (C-C motif chemokine 5): listed by NicheNet v1; predicted
6. Egfr (Epidermal growth factor receptor): listed by Baccin 2020; most lists have ligand and receptor the other way round; membrane ligand; curators' verdict: not expressed
7. Hmgb2 (High mobility group protein B2): listed by NicheNet v1; predicted
8. Igf1r (Insulin-like growth factor 1 receptor): listed by Baccin 2020; most lists have ligand and receptor the other way round; membrane ligand; curators' verdict: not expressed
9. Klrg1 (Killer cell lectin-like receptor subfamily G member 1): listed by ConnectomeDB2025; most lists have ligand and receptor the other way round; PMID 16461340, 19855082
10. Mmp9 (Matrix metalloproteinase-9): listed by NicheNet v1; predicted
11. Plg (Plasminogen): listed by NicheNet v1; predicted
12. Psen1 (Presenilin-1): listed by NicheNet v1; predicted
13. Ptprm (Receptor-type tyrosine-protein phosphatase mu): listed by Baccin 2020; most lists have ligand and receptor the other way round; membrane ligand; curators' verdict: not expressed
14. Ptprt (Receptor-type tyrosine-protein phosphatase T): listed by NicheNet v1; predicted
15. Pvr: listed by NicheNet v1; predicted
16. Sfrp2 (Secreted frizzled-related protein 2): listed by NicheNet v1; predicted